Relations of Homo sapiens NUS1P1 in Comparative Toxicogenomics Database, through Pathway Commons

NUS1P1 is affected by tunicamycin [PMID 29453283].